Pathway figure: Overview of the biosynthetic pathway of farnesyl pyrophosphate – a pivotal intermediate for several essential pathways and various products []
Paper: Yeast cell factories for fine chemical and API production. Beate Pscheidt, et al. Microb Cell Fact. 2008;7:25-25. PMC2628649, F3

Caption: Overview of the biosynthetic pathway of farnesyl pyrophosphate – a pivotal intermediate for several essential pathways and various products []. Included is a schematic representation of the pyruvate dehydrogenase bypass whose engineering was shown to be effective for high-level isoprenoid production in S. cerevisiae [].
